Organism: Coxiella burnetii (strain RSA 493 / Nine Mile phase I)

Member: tRNA-cytidine(32) 2-sulfurtransferase, gene ttcA (CBU_1067), UniProt Q83CP2, EC 2.8.1.-
  cytidine(32) in tRNA + S-sulfanyl-L-cysteinyl-[cysteine desulfurase] + AH2 + ATP => 2-thiocytidine(32) in tRNA + L-cysteinyl-[cysteine desulfurase] + A + AMP + diphosphate + H(+) [RHEA:57048]
  Cofactors: Mg(2+), [4Fe-4S] cluster
  Location: Cytoplasm
  Evidence for the pathway: by sequence model

Pathway: tRNA modification in Coxiella burnetii (strain RSA 493 / Nine Mile phase I).
